selplg (ZFIN:ZDB-GENE-120410-1)
GO-CAM causal activity model. Organism: Danio rerio.

Annotated activities:
- selplg acts causally upstream of or within hematopoietic stem cell migration to bone marrow [PMID 25931248]
- selplg acts causally upstream of or within hematopoietic stem cell migration [PMID 25931248]
- selplg acts causally upstream of or within hemopoiesis [PMID 25931248]